Candidate Homo sapiens genes, from OCR of the figure and alias matching: TH, LRRK2, PINK1

Caption: Illustration of the role of LRRK2–PINK1 on TH expression and DA synthesis in DA neurons. Under physiological conditions, LRRK2 and PINK1 form a functional balance to maintain normal TH expression and DA synthesis in DA neurons. LRRK2 promotes TH expression and DA generation, while PINK1 suppresses TH expression and DA generation. LRRK2 and PINK1 can regulate degradation of each other, and thus a balance can be reached. When LRRK2 is mutated, its kinase activity is increased, leading to up-regulated TH expression and increased DA generation. Increased LRRK2 kinase activity can facilitate PINK1 degradation, down-regulate PINK1 level and suppress PINK1 function. This will lead to imbalance between LRRK2 and PINK1, contributing to increased TH expression, enhanced DA generation, aggravated DA oxidation and elevated DA-relevant stress in DA neurons, promoting neurodegeneration. When PINK1 is mutated, kinase activity will be impaired causing LRRK2–PINK1 imbalance and disrupting the TH–DA pathway, promoting DA neuron vulnerability and neurodegeneration
Paper: The role of tyrosine hydroxylase–dopamine pathway in Parkinson’s disease pathogenesis. Zhi Dong Zhou, et al. Cell Mol Life Sci. 2022;79(12):599. PMC9678997, S1
Pathway figure: Tyrosine hydroxylase–dopamine pathway in Parkinson’s disease pathogenesis
